Members of one enzyme class:

- venom exonuclease. Exonucleolytic cleavage in the 3'- to 5'- direction to yield nucleoside 5'-phosphates

These make up enzyme class EC 3.1.15.-: Hydrolases > Acting on ester bonds > Exonucleases active with either ribo- or deoxyribonucleic acids and producing 5'-phosphomonoesters.
